Reaction catalysed:
- Cleavage of gelatin types I and V and collagen types IV and V
Cofactors recorded on its proteins: Zn(2+) (6), Ca(2+) (6)

Swiss-Prot proteins (6 in 6 organisms):
- Bos taurus (Bovine): MMP9 (P52176)
- Canis lupus familiaris (Dog) (Canis familiaris): MMP9 (O18733)
- Homo sapiens (Human): MMP9 (P14780)
- Mus musculus (Mouse): Mmp9 (P41245)
- Oryctolagus cuniculus (Rabbit): MMP9 (P41246)
- Rattus norvegicus (Rat): Mmp9 (P50282)

This is EC 3.4.24.35, gelatinase B.
Other names: 92-kDa gelatinase; 92-kDa type IV collagenase; macrophage gelatinase; matrix metalloproteinase 9; type V collagenase
Class: Hydrolases (EC 3.-.-.-) > Acting on peptide bonds (peptidases) (EC 3.4.-.-) > Metalloendopeptidases (EC 3.4.24.-)
Comments:
- Belongs to peptidase family M10B.
